(R)-pantothenate biosynthesis in Lactiplantibacillus plantarum (strain ATCC BAA-793 / NCIMB 8826 / WCFS1) (Lactobacillus plantarum)

Class: Cofactor biosynthesis

Sub-pathway: beta-alanine from L-aspartate
Step 1 of 1: Aspartate 1-decarboxylase, gene panD (lp_0579), UniProt Q88Z02, EC 4.1.1.11
  L-aspartate + H(+) = beta-alanine + CO2 [RHEA:19497]
  Cofactors: pyruvate
  Location: Cytoplasm
  Function: Catalyzes the pyruvoyl-dependent decarboxylation of aspartate to produce beta-alanine.
  Evidence for the pathway: by sequence model
